Organism: Homo sapiens

Regulation collected from pathway and interaction resources:
- E2F4 (Transcription factor E2F4) regulates transcription of [this gene product] [HTRIdb; PMID 17531812]
- FOXP3 (Forkhead box protein P3) regulates transcription of [this gene product] [HTRIdb; PMID 20554955]

Intercellular roles and location: ecm, extracellular, receptor, secreted

Target: TSPEAR
Identifier: Q8WU66
Protein name: Thrombospondin-type laminin G domain and EAR repeat-containing protein